Causal activity model. Organism: Xenopus tropicalis.

1. chromatin binding, enabled by hmgn1 [sequence orthology: PMID 31936777]
   occurs in: chromatin [PMID 31936777]
   part of: cranial skeletal system development (part of neural crest cell migration) [PMID 34478234]

Gene products: hmgn1

Model: hmgn1 involved in craniofacial development in Xenopus.